# Germinal center B cells
Organism: Homo sapiens
Source: CellTypist, cell subtype

Members (9):
- CD40, CTAG2, KIAA0087, OR2A25, POU2AF1, RGS13, SELE, SUGCT, TRBV11-3